# penicillopepsin
KEGG ortholog K28651
Symbol: ASPA, PEPA
EC: 3.4.23.20
